Automatic matches of the figure's words to Homo sapiens gene names (unchecked): EGFR, IGF1R, KRAS, IRS1, HRAS, STAT3, SHE

Caption: Model of resistance to MET and MET/MAPK/ERK inhibition in DFCI358. A, At baseline, mutant MET in parental DFCI358 cells activates KRAS, which in turn amplifies downstream MAPK/ERK signaling resulting in enhanced transcription and release of EGFR ligands. B, Upon MET inhibition in parental DFCI358 cells, amplified KRAS sustains MAPK/ERK signaling via EGFR-ligand stimulated EGFR and other activated RTKs. C, Upon dual MET/MEK inhibition in KRAS amplified NS Control DFCI358 cells, cell viability is sustained by the PI3K/AKT pathway activated directly by amplified KRAS. D, With KRAS downregulation and MET inhibition in KRAS KD DFCI358 cells, resulting in diminished MAPK/ERK signaling, cell viability is sustained by the PI3K/AKT pathway activated by RTKs, such as IR/IGF1R, HER2 and EGFR.
Paper: Amplification of wild type KRAS imparts resistance to crizotinib in MET exon 14 mutant non-small cell lung cancer. Magda Bahcall, et al. Clin Cancer Res. 2018 Dec 1;24(23):5963-5976. PMC6279568, Figure 5
Pathway figure: Resistance to MET and MET/MAPK/ERK inhibition in DFCI358
